Organism: Bos taurus

Pathways
De Novo Triacylglycerol Biosynthesis TG(18:3(6Z,9Z,12Z)/20:0/20:3(5Z,8Z,11Z)) (SMP0075671); De Novo Triacylglycerol Biosynthesis TG(18:3(6Z,9Z,12Z)/20:0/20:3(8Z,11Z,14Z)) (SMP0075672); De Novo Triacylglycerol Biosynthesis TG(18:3(6Z,9Z,12Z)/20:0/20:4(5Z,8Z,11Z,14Z)) (SMP0075673); De Novo Triacylglycerol Biosynthesis TG(18:3(6Z,9Z,12Z)/20:0/20:4(8Z,11Z,14Z,17Z)) (SMP0075674); De Novo Triacylglycerol Biosynthesis TG(18:3(6Z,9Z,12Z)/20:0/20:5(5Z,8Z,11Z,14Z,17Z)) (SMP0075675); De Novo Triacylglycerol Biosynthesis TG(18:3(6Z,9Z,12Z)/20:0/22:0) (SMP0075676); De Novo Triacylglycerol Biosynthesis TG(18:3(6Z,9Z,12Z)/20:0/22:1(13Z)) (SMP0075677); De Novo Triacylglycerol Biosynthesis TG(18:3(6Z,9Z,12Z)/20:0/22:2(13Z,16Z)) (SMP0075678); De Novo Triacylglycerol Biosynthesis TG(18:3(6Z,9Z,12Z)/20:0/22:4(7Z,10Z,13Z,16Z)) (SMP0075679); De Novo Triacylglycerol Biosynthesis TG(18:3(6Z,9Z,12Z)/20:0/22:5(4Z,7Z,10Z,13Z,16Z)) (SMP0075680); De Novo Triacylglycerol Biosynthesis TG(18:3(6Z,9Z,12Z)/20:0/22:5(7Z,10Z,13Z,16Z,19Z)) (SMP0075681); De Novo Triacylglycerol Biosynthesis TG(18:3(6Z,9Z,12Z)/20:0/22:6(4Z,7Z,10Z,13Z,16Z,19Z)) (SMP0075682); De Novo Triacylglycerol Biosynthesis TG(18:3(6Z,9Z,12Z)/20:0/24:0) (SMP0075683); De Novo Triacylglycerol Biosynthesis TG(18:3(6Z,9Z,12Z)/20:0/24:1(15Z)) (SMP0075684); De Novo Triacylglycerol Biosynthesis TG(18:3(6Z,9Z,12Z)/20:1(11Z)/20:1(11Z)) (SMP0075685); De Novo Triacylglycerol Biosynthesis TG(18:3(6Z,9Z,12Z)/20:1(11Z)/20:2(11Z,14Z)) (SMP0075686); De Novo Triacylglycerol Biosynthesis TG(18:3(6Z,9Z,12Z)/20:1(11Z)/20:3(5Z,8Z,11Z)) (SMP0075687); De Novo Triacylglycerol Biosynthesis TG(18:3(6Z,9Z,12Z)/20:1(11Z)/20:3(8Z,11Z,14Z)) (SMP0075688); De Novo Triacylglycerol Biosynthesis TG(18:3(6Z,9Z,12Z)/20:1(11Z)/20:4(5Z,8Z,11Z,14Z)) (SMP0075689); De Novo Triacylglycerol Biosynthesis TG(18:3(6Z,9Z,12Z)/20:1(11Z)/20:4(8Z,11Z,14Z,17Z)) (SMP0075690); De Novo Triacylglycerol Biosynthesis TG(18:3(6Z,9Z,12Z)/20:1(11Z)/20:5(5Z,8Z,11Z,14Z,17Z)) (SMP0075691); De Novo Triacylglycerol Biosynthesis TG(18:3(6Z,9Z,12Z)/20:1(11Z)/22:0) (SMP0075692); De Novo Triacylglycerol Biosynthesis TG(18:3(6Z,9Z,12Z)/20:1(11Z)/22:1(13Z)) (SMP0075693); De Novo Triacylglycerol Biosynthesis TG(18:3(6Z,9Z,12Z)/20:1(11Z)/22:2(13Z,16Z)) (SMP0075694); De Novo Triacylglycerol Biosynthesis TG(18:3(6Z,9Z,12Z)/20:1(11Z)/22:4(7Z,10Z,13Z,16Z)) (SMP0075695); De Novo Triacylglycerol Biosynthesis TG(18:3(6Z,9Z,12Z)/20:1(11Z)/22:5(4Z,7Z,10Z,13Z,16Z)) (SMP0075696); De Novo Triacylglycerol Biosynthesis TG(18:3(6Z,9Z,12Z)/20:1(11Z)/22:5(7Z,10Z,13Z,16Z,19Z)) (SMP0075697); De Novo Triacylglycerol Biosynthesis TG(18:3(6Z,9Z,12Z)/20:1(11Z)/22:6(4Z,7Z,10Z,13Z,16Z,19Z)) (SMP0075698); De Novo Triacylglycerol Biosynthesis TG(18:3(6Z,9Z,12Z)/20:1(11Z)/24:0) (SMP0075699); De Novo Triacylglycerol Biosynthesis TG(18:3(6Z,9Z,12Z)/20:1(11Z)/24:1(15Z)) (SMP0075700); De Novo Triacylglycerol Biosynthesis TG(18:3(6Z,9Z,12Z)/20:2(11Z,14Z)/20:2(11Z,14Z)) (SMP0075701); De Novo Triacylglycerol Biosynthesis TG(18:3(6Z,9Z,12Z)/20:2(11Z,14Z)/20:3(5Z,8Z,11Z)) (SMP0075702); De Novo Triacylglycerol Biosynthesis TG(18:3(6Z,9Z,12Z)/20:2(11Z,14Z)/20:3(8Z,11Z,14Z)) (SMP0075703); De Novo Triacylglycerol Biosynthesis TG(18:3(6Z,9Z,12Z)/20:2(11Z,14Z)/20:4(5Z,8Z,11Z,14Z)) (SMP0075704); De Novo Triacylglycerol Biosynthesis TG(18:3(6Z,9Z,12Z)/20:2(11Z,14Z)/20:4(8Z,11Z,14Z,17Z)) (SMP0075705); De Novo Triacylglycerol Biosynthesis TG(18:3(6Z,9Z,12Z)/20:2(11Z,14Z)/20:5(5Z,8Z,11Z,14Z,17Z)) (SMP0075706); De Novo Triacylglycerol Biosynthesis TG(18:3(6Z,9Z,12Z)/20:2(11Z,14Z)/22:0) (SMP0075707); De Novo Triacylglycerol Biosynthesis TG(18:3(6Z,9Z,12Z)/20:2(11Z,14Z)/22:1(13Z)) (SMP0075708); De Novo Triacylglycerol Biosynthesis TG(18:3(6Z,9Z,12Z)/20:2(11Z,14Z)/22:2(13Z,16Z)) (SMP0075709); De Novo Triacylglycerol Biosynthesis TG(18:3(6Z,9Z,12Z)/20:2(11Z,14Z)/22:4(7Z,10Z,13Z,16Z)) (SMP0075710); De Novo Triacylglycerol Biosynthesis TG(18:3(6Z,9Z,12Z)/20:2(11Z,14Z)/22:5(4Z,7Z,10Z,13Z,16Z)) (SMP0075711); De Novo Triacylglycerol Biosynthesis TG(18:3(6Z,9Z,12Z)/20:2(11Z,14Z)/22:5(7Z,10Z,13Z,16Z,19Z)) (SMP0075712); De Novo Triacylglycerol Biosynthesis TG(18:3(6Z,9Z,12Z)/20:2(11Z,14Z)/22:6(4Z,7Z,10Z,13Z,16Z,19Z)) (SMP0075713); De Novo Triacylglycerol Biosynthesis TG(18:3(6Z,9Z,12Z)/20:2(11Z,14Z)/24:0) (SMP0075714); De Novo Triacylglycerol Biosynthesis TG(18:3(6Z,9Z,12Z)/20:2(11Z,14Z)/24:1(15Z)) (SMP0075715); De Novo Triacylglycerol Biosynthesis TG(18:3(6Z,9Z,12Z)/20:3(5Z,8Z,11Z)/20:3(5Z,8Z,11Z)) (SMP0075716); De Novo Triacylglycerol Biosynthesis TG(18:3(6Z,9Z,12Z)/20:3(5Z,8Z,11Z)/20:3(8Z,11Z,14Z)) (SMP0075717); De Novo Triacylglycerol Biosynthesis TG(18:3(6Z,9Z,12Z)/20:3(5Z,8Z,11Z)/20:4(5Z,8Z,11Z,14Z)) (SMP0075718); De Novo Triacylglycerol Biosynthesis TG(18:3(6Z,9Z,12Z)/20:3(5Z,8Z,11Z)/20:4(8Z,11Z,14Z,17Z)) (SMP0075719); De Novo Triacylglycerol Biosynthesis TG(18:3(6Z,9Z,12Z)/20:3(5Z,8Z,11Z)/20:5(5Z,8Z,11Z,14Z,17Z)) (SMP0075720); De Novo Triacylglycerol Biosynthesis TG(18:3(6Z,9Z,12Z)/20:3(5Z,8Z,11Z)/22:0) (SMP0075721); De Novo Triacylglycerol Biosynthesis TG(18:3(6Z,9Z,12Z)/20:3(5Z,8Z,11Z)/22:1(13Z)) (SMP0075722); De Novo Triacylglycerol Biosynthesis TG(18:3(6Z,9Z,12Z)/20:3(5Z,8Z,11Z)/22:2(13Z,16Z)) (SMP0075723); De Novo Triacylglycerol Biosynthesis TG(18:3(6Z,9Z,12Z)/20:3(5Z,8Z,11Z)/22:4(7Z,10Z,13Z,16Z)) (SMP0075724); De Novo Triacylglycerol Biosynthesis TG(18:3(6Z,9Z,12Z)/20:3(5Z,8Z,11Z)/22:5(4Z,7Z,10Z,13Z,16Z)) (SMP0075725); De Novo Triacylglycerol Biosynthesis TG(18:3(6Z,9Z,12Z)/20:3(5Z,8Z,11Z)/22:5(7Z,10Z,13Z,16Z,19Z)) (SMP0075726); De Novo Triacylglycerol Biosynthesis TG(18:3(6Z,9Z,12Z)/20:3(5Z,8Z,11Z)/22:6(4Z,7Z,10Z,13Z,16Z,19Z)) (SMP0075727); De Novo Triacylglycerol Biosynthesis TG(18:3(6Z,9Z,12Z)/20:3(5Z,8Z,11Z)/24:0) (SMP0075728); De Novo Triacylglycerol Biosynthesis TG(18:3(6Z,9Z,12Z)/20:3(5Z,8Z,11Z)/24:1(15Z)) (SMP0075729); De Novo Triacylglycerol Biosynthesis TG(18:3(6Z,9Z,12Z)/20:3(8Z,11Z,14Z)/20:3(8Z,11Z,14Z)) (SMP0075730); De Novo Triacylglycerol Biosynthesis TG(18:3(6Z,9Z,12Z)/20:3(8Z,11Z,14Z)/20:4(5Z,8Z,11Z,14Z)) (SMP0075731); De Novo Triacylglycerol Biosynthesis TG(18:3(6Z,9Z,12Z)/20:3(8Z,11Z,14Z)/20:4(8Z,11Z,14Z,17Z)) (SMP0075732); De Novo Triacylglycerol Biosynthesis TG(18:3(6Z,9Z,12Z)/20:3(8Z,11Z,14Z)/20:5(5Z,8Z,11Z,14Z,17Z)) (SMP0075733); De Novo Triacylglycerol Biosynthesis TG(18:3(6Z,9Z,12Z)/20:3(8Z,11Z,14Z)/22:0) (SMP0075734); De Novo Triacylglycerol Biosynthesis TG(18:3(6Z,9Z,12Z)/20:3(8Z,11Z,14Z)/22:1(13Z)) (SMP0075735); De Novo Triacylglycerol Biosynthesis TG(18:3(6Z,9Z,12Z)/20:3(8Z,11Z,14Z)/22:2(13Z,16Z)) (SMP0075736); De Novo Triacylglycerol Biosynthesis TG(18:3(6Z,9Z,12Z)/20:3(8Z,11Z,14Z)/22:4(7Z,10Z,13Z,16Z)) (SMP0075737); De Novo Triacylglycerol Biosynthesis TG(18:3(6Z,9Z,12Z)/20:3(8Z,11Z,14Z)/22:5(4Z,7Z,10Z,13Z,16Z)) (SMP0075738); De Novo Triacylglycerol Biosynthesis TG(18:3(6Z,9Z,12Z)/20:3(8Z,11Z,14Z)/22:5(7Z,10Z,13Z,16Z,19Z)) (SMP0075739); De Novo Triacylglycerol Biosynthesis TG(18:3(6Z,9Z,12Z)/20:3(8Z,11Z,14Z)/22:6(4Z,7Z,10Z,13Z,16Z,19Z)) (SMP0075740); De Novo Triacylglycerol Biosynthesis TG(18:3(6Z,9Z,12Z)/20:3(8Z,11Z,14Z)/24:0) (SMP0075741); De Novo Triacylglycerol Biosynthesis TG(18:3(6Z,9Z,12Z)/20:3(8Z,11Z,14Z)/24:1(15Z)) (SMP0075742); De Novo Triacylglycerol Biosynthesis TG(18:3(6Z,9Z,12Z)/20:4(5Z,8Z,11Z,14Z)/20:4(5Z,8Z,11Z,14Z)) (SMP0075743); De Novo Triacylglycerol Biosynthesis TG(18:3(6Z,9Z,12Z)/20:4(5Z,8Z,11Z,14Z)/20:4(8Z,11Z,14Z,17Z)) (SMP0075744); De Novo Triacylglycerol Biosynthesis TG(18:3(6Z,9Z,12Z)/20:4(5Z,8Z,11Z,14Z)/20:5(5Z,8Z,11Z,14Z,17Z)) (SMP0075745); De Novo Triacylglycerol Biosynthesis TG(18:3(6Z,9Z,12Z)/20:4(5Z,8Z,11Z,14Z)/22:0) (SMP0075746); De Novo Triacylglycerol Biosynthesis TG(18:3(6Z,9Z,12Z)/20:4(5Z,8Z,11Z,14Z)/22:1(13Z)) (SMP0075747); De Novo Triacylglycerol Biosynthesis TG(18:3(6Z,9Z,12Z)/20:4(5Z,8Z,11Z,14Z)/22:2(13Z,16Z)) (SMP0075748); De Novo Triacylglycerol Biosynthesis TG(18:3(6Z,9Z,12Z)/20:4(5Z,8Z,11Z,14Z)/22:4(7Z,10Z,13Z,16Z)) (SMP0075749); De Novo Triacylglycerol Biosynthesis TG(18:3(6Z,9Z,12Z)/20:4(5Z,8Z,11Z,14Z)/22:5(4Z,7Z,10Z,13Z,16Z)) (SMP0075750); De Novo Triacylglycerol Biosynthesis TG(18:3(6Z,9Z,12Z)/20:4(5Z,8Z,11Z,14Z)/22:5(7Z,10Z,13Z,16Z,19Z)) (SMP0075751); De Novo Triacylglycerol Biosynthesis TG(18:3(6Z,9Z,12Z)/20:4(5Z,8Z,11Z,14Z)/22:6(4Z,7Z,10Z,13Z,16Z,19Z)) (SMP0075752); De Novo Triacylglycerol Biosynthesis TG(18:3(6Z,9Z,12Z)/20:4(5Z,8Z,11Z,14Z)/24:0) (SMP0075753); De Novo Triacylglycerol Biosynthesis TG(18:3(6Z,9Z,12Z)/20:4(5Z,8Z,11Z,14Z)/24:1(15Z)) (SMP0075754); De Novo Triacylglycerol Biosynthesis TG(18:3(6Z,9Z,12Z)/20:4(8Z,11Z,14Z,17Z)/20:4(8Z,11Z,14Z,17Z)) (SMP0075755); De Novo Triacylglycerol Biosynthesis TG(18:3(6Z,9Z,12Z)/20:4(8Z,11Z,14Z,17Z)/20:5(5Z,8Z,11Z,14Z,17Z)) (SMP0075756); De Novo Triacylglycerol Biosynthesis TG(18:3(6Z,9Z,12Z)/20:4(8Z,11Z,14Z,17Z)/22:0) (SMP0075757); De Novo Triacylglycerol Biosynthesis TG(18:3(6Z,9Z,12Z)/20:4(8Z,11Z,14Z,17Z)/22:1(13Z)) (SMP0075758); De Novo Triacylglycerol Biosynthesis TG(18:3(6Z,9Z,12Z)/20:4(8Z,11Z,14Z,17Z)/22:2(13Z,16Z)) (SMP0075759); De Novo Triacylglycerol Biosynthesis TG(18:3(6Z,9Z,12Z)/20:4(8Z,11Z,14Z,17Z)/22:4(7Z,10Z,13Z,16Z)) (SMP0075760); De Novo Triacylglycerol Biosynthesis TG(18:3(6Z,9Z,12Z)/20:4(8Z,11Z,14Z,17Z)/22:5(4Z,7Z,10Z,13Z,16Z)) (SMP0075761); De Novo Triacylglycerol Biosynthesis TG(18:3(6Z,9Z,12Z)/20:4(8Z,11Z,14Z,17Z)/22:5(7Z,10Z,13Z,16Z,19Z)) (SMP0075762); De Novo Triacylglycerol Biosynthesis TG(18:3(6Z,9Z,12Z)/20:4(8Z,11Z,14Z,17Z)/22:6(4Z,7Z,10Z,13Z,16Z,19Z)) (SMP0075763); De Novo Triacylglycerol Biosynthesis TG(18:3(6Z,9Z,12Z)/20:4(8Z,11Z,14Z,17Z)/24:0) (SMP0075764); De Novo Triacylglycerol Biosynthesis TG(18:3(6Z,9Z,12Z)/20:4(8Z,11Z,14Z,17Z)/24:1(15Z)) (SMP0075765); De Novo Triacylglycerol Biosynthesis TG(18:3(6Z,9Z,12Z)/20:5(5Z,8Z,11Z,14Z,17Z)/20:5(5Z,8Z,11Z,14Z,17Z)) (SMP0075766); De Novo Triacylglycerol Biosynthesis TG(18:3(6Z,9Z,12Z)/20:5(5Z,8Z,11Z,14Z,17Z)/22:0) (SMP0075767); De Novo Triacylglycerol Biosynthesis TG(18:3(6Z,9Z,12Z)/20:5(5Z,8Z,11Z,14Z,17Z)/22:1(13Z)) (SMP0075768); De Novo Triacylglycerol Biosynthesis TG(18:3(6Z,9Z,12Z)/20:5(5Z,8Z,11Z,14Z,17Z)/22:2(13Z,16Z)) (SMP0075769); De Novo Triacylglycerol Biosynthesis TG(18:3(6Z,9Z,12Z)/20:5(5Z,8Z,11Z,14Z,17Z)/22:4(7Z,10Z,13Z,16Z)) (SMP0075770); De Novo Triacylglycerol Biosynthesis TG(18:3(6Z,9Z,12Z)/20:5(5Z,8Z,11Z,14Z,17Z)/22:5(4Z,7Z,10Z,13Z,16Z)) (SMP0075771); De Novo Triacylglycerol Biosynthesis TG(18:3(6Z,9Z,12Z)/20:5(5Z,8Z,11Z,14Z,17Z)/22:5(7Z,10Z,13Z,16Z,19Z)) (SMP0075772); De Novo Triacylglycerol Biosynthesis TG(18:3(6Z,9Z,12Z)/20:5(5Z,8Z,11Z,14Z,17Z)/22:6(4Z,7Z,10Z,13Z,16Z,19Z)) (SMP0075773); De Novo Triacylglycerol Biosynthesis TG(18:3(6Z,9Z,12Z)/20:5(5Z,8Z,11Z,14Z,17Z)/24:0) (SMP0075774); De Novo Triacylglycerol Biosynthesis TG(18:3(6Z,9Z,12Z)/20:5(5Z,8Z,11Z,14Z,17Z)/24:1(15Z)) (SMP0075775); De Novo Triacylglycerol Biosynthesis TG(18:3(6Z,9Z,12Z)/22:0/22:0) (SMP0075776); De Novo Triacylglycerol Biosynthesis TG(18:3(6Z,9Z,12Z)/22:0/22:1(13Z)) (SMP0075777); De Novo Triacylglycerol Biosynthesis TG(18:3(6Z,9Z,12Z)/22:0/22:2(13Z,16Z)) (SMP0075778); De Novo Triacylglycerol Biosynthesis TG(18:3(6Z,9Z,12Z)/22:0/22:4(7Z,10Z,13Z,16Z)) (SMP0075779); De Novo Triacylglycerol Biosynthesis TG(18:3(6Z,9Z,12Z)/22:0/22:5(4Z,7Z,10Z,13Z,16Z)) (SMP0075780); De Novo Triacylglycerol Biosynthesis TG(18:3(6Z,9Z,12Z)/22:0/22:5(7Z,10Z,13Z,16Z,19Z)) (SMP0075781); De Novo Triacylglycerol Biosynthesis TG(18:3(6Z,9Z,12Z)/22:0/22:6(4Z,7Z,10Z,13Z,16Z,19Z)) (SMP0075782); De Novo Triacylglycerol Biosynthesis TG(18:3(6Z,9Z,12Z)/22:0/24:0) (SMP0075783); De Novo Triacylglycerol Biosynthesis TG(18:3(6Z,9Z,12Z)/22:0/24:1(15Z)) (SMP0075784); De Novo Triacylglycerol Biosynthesis TG(18:3(6Z,9Z,12Z)/22:1(13Z)/22:1(13Z)) (SMP0075785); De Novo Triacylglycerol Biosynthesis TG(18:3(6Z,9Z,12Z)/22:1(13Z)/22:2(13Z,16Z)) (SMP0075786); De Novo Triacylglycerol Biosynthesis TG(18:3(6Z,9Z,12Z)/22:1(13Z)/22:4(7Z,10Z,13Z,16Z)) (SMP0075787); De Novo Triacylglycerol Biosynthesis TG(18:3(6Z,9Z,12Z)/22:1(13Z)/22:5(4Z,7Z,10Z,13Z,16Z)) (SMP0075788); De Novo Triacylglycerol Biosynthesis TG(18:3(6Z,9Z,12Z)/22:1(13Z)/22:5(7Z,10Z,13Z,16Z,19Z)) (SMP0075789); De Novo Triacylglycerol Biosynthesis TG(18:3(6Z,9Z,12Z)/22:1(13Z)/22:6(4Z,7Z,10Z,13Z,16Z,19Z)) (SMP0075790); De Novo Triacylglycerol Biosynthesis TG(18:3(6Z,9Z,12Z)/22:1(13Z)/24:0) (SMP0075791); De Novo Triacylglycerol Biosynthesis TG(18:3(6Z,9Z,12Z)/22:1(13Z)/24:1(15Z)) (SMP0075792); De Novo Triacylglycerol Biosynthesis TG(18:3(6Z,9Z,12Z)/22:2(13Z,16Z)/22:2(13Z,16Z)) (SMP0075793); De Novo Triacylglycerol Biosynthesis TG(18:3(6Z,9Z,12Z)/22:2(13Z,16Z)/22:4(7Z,10Z,13Z,16Z)) (SMP0075794); De Novo Triacylglycerol Biosynthesis TG(18:3(6Z,9Z,12Z)/22:2(13Z,16Z)/22:5(4Z,7Z,10Z,13Z,16Z)) (SMP0075795); De Novo Triacylglycerol Biosynthesis TG(18:3(6Z,9Z,12Z)/22:2(13Z,16Z)/22:5(7Z,10Z,13Z,16Z,19Z)) (SMP0075796); De Novo Triacylglycerol Biosynthesis TG(18:3(6Z,9Z,12Z)/22:2(13Z,16Z)/22:6(4Z,7Z,10Z,13Z,16Z,19Z)) (SMP0075797); De Novo Triacylglycerol Biosynthesis TG(18:3(6Z,9Z,12Z)/22:2(13Z,16Z)/24:0) (SMP0075798); De Novo Triacylglycerol Biosynthesis TG(18:3(6Z,9Z,12Z)/22:2(13Z,16Z)/24:1(15Z)) (SMP0075799); De Novo Triacylglycerol Biosynthesis TG(18:3(6Z,9Z,12Z)/22:4(7Z,10Z,13Z,16Z)/22:4(7Z,10Z,13Z,16Z)) (SMP0075800); De Novo Triacylglycerol Biosynthesis TG(18:3(6Z,9Z,12Z)/22:4(7Z,10Z,13Z,16Z)/22:5(4Z,7Z,10Z,13Z,16Z)) (SMP0075801); De Novo Triacylglycerol Biosynthesis TG(18:3(6Z,9Z,12Z)/22:4(7Z,10Z,13Z,16Z)/22:5(7Z,10Z,13Z,16Z,19Z)) (SMP0075802); De Novo Triacylglycerol Biosynthesis TG(18:3(6Z,9Z,12Z)/22:4(7Z,10Z,13Z,16Z)/22:6(4Z,7Z,10Z,13Z,16Z,19Z)) (SMP0075803); De Novo Triacylglycerol Biosynthesis TG(18:3(6Z,9Z,12Z)/22:4(7Z,10Z,13Z,16Z)/24:0) (SMP0075804); De Novo Triacylglycerol Biosynthesis TG(18:3(6Z,9Z,12Z)/22:4(7Z,10Z,13Z,16Z)/24:1(15Z)) (SMP0075805); De Novo Triacylglycerol Biosynthesis TG(18:3(6Z,9Z,12Z)/22:5(4Z,7Z,10Z,13Z,16Z)/22:5(4Z,7Z,10Z,13Z,16Z)) (SMP0075806); De Novo Triacylglycerol Biosynthesis TG(18:3(6Z,9Z,12Z)/22:5(4Z,7Z,10Z,13Z,16Z)/22:5(7Z,10Z,13Z,16Z,19Z)) (SMP0075807); De Novo Triacylglycerol Biosynthesis TG(18:3(6Z,9Z,12Z)/22:5(4Z,7Z,10Z,13Z,16Z)/22:6(4Z,7Z,10Z,13Z,16Z,19Z)) (SMP0075808); De Novo Triacylglycerol Biosynthesis TG(18:3(6Z,9Z,12Z)/22:5(4Z,7Z,10Z,13Z,16Z)/24:0) (SMP0075809); De Novo Triacylglycerol Biosynthesis TG(18:3(6Z,9Z,12Z)/22:5(4Z,7Z,10Z,13Z,16Z)/24:1(15Z)) (SMP0075810); De Novo Triacylglycerol Biosynthesis TG(18:3(6Z,9Z,12Z)/22:5(7Z,10Z,13Z,16Z,19Z)/22:5(7Z,10Z,13Z,16Z,19Z)) (SMP0075811); De Novo Triacylglycerol Biosynthesis TG(18:3(6Z,9Z,12Z)/22:5(7Z,10Z,13Z,16Z,19Z)/22:6(4Z,7Z,10Z,13Z,16Z,19Z)) (SMP0075812); De Novo Triacylglycerol Biosynthesis TG(18:3(6Z,9Z,12Z)/22:5(7Z,10Z,13Z,16Z,19Z)/24:0) (SMP0075813); De Novo Triacylglycerol Biosynthesis TG(18:3(6Z,9Z,12Z)/22:5(7Z,10Z,13Z,16Z,19Z)/24:1(15Z)) (SMP0075814); De Novo Triacylglycerol Biosynthesis TG(18:3(6Z,9Z,12Z)/22:6(4Z,7Z,10Z,13Z,16Z,19Z)/22:6(4Z,7Z,10Z,13Z,16Z,19Z)) (SMP0075815); De Novo Triacylglycerol Biosynthesis TG(18:3(6Z,9Z,12Z)/22:6(4Z,7Z,10Z,13Z,16Z,19Z)/24:0) (SMP0075816); De Novo Triacylglycerol Biosynthesis TG(18:3(6Z,9Z,12Z)/22:6(4Z,7Z,10Z,13Z,16Z,19Z)/24:1(15Z)) (SMP0075817); De Novo Triacylglycerol Biosynthesis TG(18:3(6Z,9Z,12Z)/24:0/24:0) (SMP0075818); De Novo Triacylglycerol Biosynthesis TG(18:3(6Z,9Z,12Z)/24:0/24:1(15Z)) (SMP0075819); De Novo Triacylglycerol Biosynthesis TG(18:3(6Z,9Z,12Z)/24:1(15Z)/24:1(15Z)) (SMP0075820); De Novo Triacylglycerol Biosynthesis TG(18:3(9Z,12Z,15Z)/18:3(9Z,12Z,15Z)/18:3(9Z,12Z,15Z)) (SMP0075821); De Novo Triacylglycerol Biosynthesis TG(18:3(9Z,12Z,15Z)/18:3(9Z,12Z,15Z)/18:4(6Z,9Z,12Z,15Z)) (SMP0075822); De Novo Triacylglycerol Biosynthesis TG(18:3(9Z,12Z,15Z)/18:3(9Z,12Z,15Z)/20:0) (SMP0075823); De Novo Triacylglycerol Biosynthesis TG(18:3(9Z,12Z,15Z)/18:3(9Z,12Z,15Z)/20:1(11Z)) (SMP0075824); De Novo Triacylglycerol Biosynthesis TG(18:3(9Z,12Z,15Z)/18:3(9Z,12Z,15Z)/20:2(11Z,14Z)) (SMP0075825); De Novo Triacylglycerol Biosynthesis TG(18:3(9Z,12Z,15Z)/18:3(9Z,12Z,15Z)/20:3(5Z,8Z,11Z)) (SMP0075826); De Novo Triacylglycerol Biosynthesis TG(18:3(9Z,12Z,15Z)/18:3(9Z,12Z,15Z)/20:3(8Z,11Z,14Z)) (SMP0075827); De Novo Triacylglycerol Biosynthesis TG(18:3(9Z,12Z,15Z)/18:3(9Z,12Z,15Z)/20:4(5Z,8Z,11Z,14Z)) (SMP0075828); De Novo Triacylglycerol Biosynthesis TG(18:3(9Z,12Z,15Z)/18:3(9Z,12Z,15Z)/20:4(8Z,11Z,14Z,17Z)) (SMP0075829); De Novo Triacylglycerol Biosynthesis TG(18:3(9Z,12Z,15Z)/18:3(9Z,12Z,15Z)/20:5(5Z,8Z,11Z,14Z,17Z)) (SMP0075830); De Novo Triacylglycerol Biosynthesis TG(18:3(9Z,12Z,15Z)/18:3(9Z,12Z,15Z)/22:0) (SMP0075831); De Novo Triacylglycerol Biosynthesis TG(18:3(9Z,12Z,15Z)/18:3(9Z,12Z,15Z)/22:1(13Z)) (SMP0075832); De Novo Triacylglycerol Biosynthesis TG(18:3(9Z,12Z,15Z)/18:3(9Z,12Z,15Z)/22:2(13Z,16Z)) (SMP0075833); De Novo Triacylglycerol Biosynthesis TG(18:3(9Z,12Z,15Z)/18:3(9Z,12Z,15Z)/22:4(7Z,10Z,13Z,16Z)) (SMP0075834); De Novo Triacylglycerol Biosynthesis TG(18:3(9Z,12Z,15Z)/18:3(9Z,12Z,15Z)/22:5(4Z,7Z,10Z,13Z,16Z)) (SMP0075835); De Novo Triacylglycerol Biosynthesis TG(18:3(9Z,12Z,15Z)/18:3(9Z,12Z,15Z)/22:5(7Z,10Z,13Z,16Z,19Z)) (SMP0075836); De Novo Triacylglycerol Biosynthesis TG(18:3(9Z,12Z,15Z)/18:3(9Z,12Z,15Z)/22:6(4Z,7Z,10Z,13Z,16Z,19Z)) (SMP0075837); De Novo Triacylglycerol Biosynthesis TG(18:3(9Z,12Z,15Z)/18:3(9Z,12Z,15Z)/24:0) (SMP0075838); De Novo Triacylglycerol Biosynthesis TG(18:3(9Z,12Z,15Z)/18:3(9Z,12Z,15Z)/24:1(15Z)) (SMP0075839); De Novo Triacylglycerol Biosynthesis TG(18:3(9Z,12Z,15Z)/18:4(6Z,9Z,12Z,15Z)/18:4(6Z,9Z,12Z,15Z)) (SMP0075840); De Novo Triacylglycerol Biosynthesis TG(18:3(9Z,12Z,15Z)/18:4(6Z,9Z,12Z,15Z)/20:0) (SMP0075841); De Novo Triacylglycerol Biosynthesis TG(18:3(9Z,12Z,15Z)/18:4(6Z,9Z,12Z,15Z)/20:1(11Z)) (SMP0075842); De Novo Triacylglycerol Biosynthesis TG(18:3(9Z,12Z,15Z)/18:4(6Z,9Z,12Z,15Z)/20:2(11Z,14Z)) (SMP0075843); De Novo Triacylglycerol Biosynthesis TG(18:3(9Z,12Z,15Z)/18:4(6Z,9Z,12Z,15Z)/20:3(5Z,8Z,11Z)) (SMP0075844); De Novo Triacylglycerol Biosynthesis TG(18:3(9Z,12Z,15Z)/18:4(6Z,9Z,12Z,15Z)/20:3(8Z,11Z,14Z)) (SMP0075845); De Novo Triacylglycerol Biosynthesis TG(18:3(9Z,12Z,15Z)/18:4(6Z,9Z,12Z,15Z)/20:4(5Z,8Z,11Z,14Z)) (SMP0075846); De Novo Triacylglycerol Biosynthesis TG(18:3(9Z,12Z,15Z)/18:4(6Z,9Z,12Z,15Z)/20:4(8Z,11Z,14Z,17Z)) (SMP0075847); De Novo Triacylglycerol Biosynthesis TG(18:3(9Z,12Z,15Z)/18:4(6Z,9Z,12Z,15Z)/20:5(5Z,8Z,11Z,14Z,17Z)) (SMP0075848); De Novo Triacylglycerol Biosynthesis TG(18:3(9Z,12Z,15Z)/18:4(6Z,9Z,12Z,15Z)/22:0) (SMP0075849); De Novo Triacylglycerol Biosynthesis TG(18:3(9Z,12Z,15Z)/18:4(6Z,9Z,12Z,15Z)/22:1(13Z)) (SMP0075850); De Novo Triacylglycerol Biosynthesis TG(18:3(9Z,12Z,15Z)/18:4(6Z,9Z,12Z,15Z)/22:2(13Z,16Z)) (SMP0075851); De Novo Triacylglycerol Biosynthesis TG(18:3(9Z,12Z,15Z)/18:4(6Z,9Z,12Z,15Z)/22:4(7Z,10Z,13Z,16Z)) (SMP0075852); De Novo Triacylglycerol Biosynthesis TG(18:3(9Z,12Z,15Z)/18:4(6Z,9Z,12Z,15Z)/22:5(4Z,7Z,10Z,13Z,16Z)) (SMP0075853); De Novo Triacylglycerol Biosynthesis TG(18:3(9Z,12Z,15Z)/18:4(6Z,9Z,12Z,15Z)/22:5(7Z,10Z,13Z,16Z,19Z)) (SMP0075854); De Novo Triacylglycerol Biosynthesis TG(18:3(9Z,12Z,15Z)/18:4(6Z,9Z,12Z,15Z)/22:6(4Z,7Z,10Z,13Z,16Z,19Z)) (SMP0075855); De Novo Triacylglycerol Biosynthesis TG(18:3(9Z,12Z,15Z)/18:4(6Z,9Z,12Z,15Z)/24:0) (SMP0075856); De Novo Triacylglycerol Biosynthesis TG(18:3(9Z,12Z,15Z)/18:4(6Z,9Z,12Z,15Z)/24:1(15Z)) (SMP0075857); De Novo Triacylglycerol Biosynthesis TG(18:3(9Z,12Z,15Z)/20:0/20:0) (SMP0075858); De Novo Triacylglycerol Biosynthesis TG(18:3(9Z,12Z,15Z)/20:0/20:1(11Z)) (SMP0075859); De Novo Triacylglycerol Biosynthesis TG(18:3(9Z,12Z,15Z)/20:0/20:2(11Z,14Z)) (SMP0075860); De Novo Triacylglycerol Biosynthesis TG(18:3(9Z,12Z,15Z)/20:0/20:3(5Z,8Z,11Z)) (SMP0075861); De Novo Triacylglycerol Biosynthesis TG(18:3(9Z,12Z,15Z)/20:0/20:3(8Z,11Z,14Z)) (SMP0075862); De Novo Triacylglycerol Biosynthesis TG(18:3(9Z,12Z,15Z)/20:0/20:4(5Z,8Z,11Z,14Z)) (SMP0075863); De Novo Triacylglycerol Biosynthesis TG(18:3(9Z,12Z,15Z)/20:0/20:4(8Z,11Z,14Z,17Z)) (SMP0075864); De Novo Triacylglycerol Biosynthesis TG(18:3(9Z,12Z,15Z)/20:0/20:5(5Z,8Z,11Z,14Z,17Z)) (SMP0075865); De Novo Triacylglycerol Biosynthesis TG(18:3(9Z,12Z,15Z)/20:0/22:0) (SMP0075866); De Novo Triacylglycerol Biosynthesis TG(18:3(9Z,12Z,15Z)/20:0/22:1(13Z)) (SMP0075867); De Novo Triacylglycerol Biosynthesis TG(18:3(9Z,12Z,15Z)/20:0/22:2(13Z,16Z)) (SMP0075868); De Novo Triacylglycerol Biosynthesis TG(18:3(9Z,12Z,15Z)/20:0/22:4(7Z,10Z,13Z,16Z)) (SMP0075869); De Novo Triacylglycerol Biosynthesis TG(18:3(9Z,12Z,15Z)/20:0/22:5(4Z,7Z,10Z,13Z,16Z)) (SMP0075870)

Protein: Dihydroxyacetone phosphate acyltransferase (gene GNPAT, UniProt A4IF87, BMDBP00212) (part 30 of 47)